S-formylglutathione hydrolase (YJL068C, UniProt P40363); also called FGH

Organism: Saccharomyces cerevisiae S288C
EC: 3.1.2.12
Location: Cytoplasm
General function: Involved in carboxylesterase activity
Specific function: Serine hydrolase involved in the detoxification of formaldehyde

Reactions:
S-Formylglutathione + water <=> Glutathione + Formic acid + hydron

Pathways:
Methane metabolism (ec00680)

Metabolites:
Acetic acid; Glutathione; S-Formylglutathione; Formic acid; hydron; water; 4-methylumbelliferone

Gene Ontology:
Component: organelle; vesicle; cytoplasmic vesicle; cytoplasmic membrane-bounded vesicle
Function: catalytic activity; hydrolase activity; hydrolase activity, acting on ester bonds; carboxylesterase activity; thiolester hydrolase activity; S-formylglutathione hydrolase activity

References:
PMID 14562106, PMID 10427036, PMID 7762302, PMID 8641269